Curated chemical-gene interactions, Comparative Toxicogenomics Database
Organism: organism not stated

Interactions in context:
- the compound binds to and results in decreased activity of HTR7 protein (PMID 18332680, 18570192, 18585397)

Compound: SB 269970 (MeSH C404922)
